Reaction: H+ + NADPH + O2 + Ethionamide <-> H2O + NADP+ + Ethionamide-S-oxide (SABIO-RK)

Mycobacterium tuberculosis: With NADH or NADPH as one donor, and incorporation of one atom of oxygen (EC 1.14.13), ethA (P9WNF9). Source: The antituberculosis drug ethionamide is activated by a flavoprotein monooxygenase (PMID 11823459).
  H+ + Ethionamide + NADPH + O2 => Ethionamide-S-oxide + NADP+ + H2O; rate law Michaelis-Menten; recombinant; pH 7.5, 37 °C; concentration(unknown compound) 5e-07 M, Km(Ethionamide) 0.000194 ± 5.82e-06 M, concentration(Ethionamide) 5e-05 to 0.0004 M, kcat 0.1288 ± 0.006333 s^-1, Vmax 2.433e-11 ± 6.667e-13 mol/s, concentration(NADPH) 0.0002 M
Mycobacterium tuberculosis: phenylacetone monooxygenase (EC 1.14.13.92), ethA (P9WNF9). Source: The prodrug activator EtaA from Mycobacterium tuberculosis is a Baeyer-Villiger monooxygenase (PMID 14610090).
  Ethionamide + NADPH + O2 + H+ => H2O + NADP+ + Ethionamide-S-oxide; recombinant; pH 8.5, 25 °C; concentration(NADPH) 0.0002 M, Km(Ethionamide) 0.00034 M, concentration(unknown compound) 1e-06 M, kcat 0.027 s^-1